Left side:
- 3-oxosphinganine [3-dehydrosphinganinium(1+)]: CHEBI:58299; formula C18H38NO2, charge 1; SMILES CCCCCCCCCCCCCCCC(=O)[C@@H]([NH3+])CO
- tetracosanoyl-CoA [tetracosanoyl-CoA(4−)]: CHEBI:65052; formula C45H78N7O17P3S, charge -4; SMILES CCCCCCCCCCCCCCCCCCCCCCCC(=O)SCCNC(=O)CCNC(=O)[C@H](O)C(C)(C)COP(=O)([O-])OP(=O)([O-])OC[C@H]1O[C@@H](n2cnc3c(N)ncnc32)[C@H](O)[C@@H]1OP(=O)([O-])[O-]
Right side:
- N-tetracosanoyl-3-oxosphinganine [N-tetracosanoyl-3-ketodihydrosphingosine]: CHEBI:189543; formula C42H83NO3, charge 0; SMILES CCCCCCCCCCCCCCCCCCCCCCCC(=O)N[C@@H](CO)C(=O)CCCCCCCCCCCCCCC
- CoA [coenzyme A(4−)]: CHEBI:57287; formula C21H32N7O16P3S, charge -4; SMILES CC(C)(COP(=O)([O-])OP(=O)([O-])OC[C@H]1O[C@@H](n2cnc3c(N)ncnc32)[C@H](O)[C@@H]1OP(=O)([O-])[O-])[C@@H](O)C(=O)NCCC(=O)NCCS
- H(+) [hydron]: CHEBI:15378; formula H, charge 1; SMILES [H+]
Reaction SMILES (left to right): CCCCCCCCCCCCCCCC(=O)[C@@H]([NH3+])CO.CCCCCCCCCCCCCCCCCCCCCCCC(=O)SCCNC(=O)CCNC(=O)[C@H](O)C(C)(C)COP(=O)([O-])OP(=O)([O-])OC[C@H]1O[C@@H](N2C=NC3=C2N=CN=C3N)[C@H](O)[C@@H]1OP(=O)([O-])[O-]>>CCCCCCCCCCCCCCCCCCCCCCCC(=O)N[C@@H](CO)C(=O)CCCCCCCCCCCCCCC.CC(C)(COP(=O)([O-])OP(=O)([O-])OC[C@H]1O[C@@H](N2C=NC3=C2N=CN=C3N)[C@H](O)[C@@H]1OP(=O)([O-])[O-])[C@@H](O)C(=O)NCCC(=O)NCCS.[H+]
Status: approved, chemically balanced.

Enzymes curated in Swiss-Prot (1 proteins, 1 organisms):
- Caulobacter vibrioides (strain NA1000 / CB15N) (Caulobacter crescentus): bcerS, Bacterial ceramide synthase (A0A0H3C8X0; physiological direction left-to-right; experimental; PMID:34969973)

Literature: PMID:34969973

These participants make up RHEA:70399: 3-oxosphinganine + tetracosanoyl-CoA = N-tetracosanoyl-3-oxosphinganine + CoA + H(+)
Specific form of: 3-oxosphinganine + a fatty acyl-CoA = N-acyl-3-oxosphinganine + CoA + H(+) (RHEA:70359)
